SERPINE2
Organism: Homo sapiens
Protein name: Glia-derived nexin

Receptors in cell-cell communication lists:
- LRP1 (Prolow-density lipoprotein receptor-related protein 1): listed by Baccin 2019 (via LIANA), CellTalkDB, Cellinker (via LIANA), ConnectomeDB2025, EMBRACE (via LIANA), LIANA consensus, LRdb, NicheNet v1, NicheNet v2, OmniPath ligrecextra, Ramilowski 2015, Raredon 2019, connectomeDB2020, iTALK; secreted ligand; literature supported; stimulation; Protease inhibition; PMID 14596620